a cis-delta9-3-hydroxyC28:1-[acp] (cpd28466) in ModelSEED biochemistry

formula C42H78N3O10PR2S, charge 0; SMILES *[NH2+][C@@H](COP(=O)([O-])OCC(C)(C)[C@@H](O)C(=O)NCCC(=O)NCCSC(=O)C[C@H](O)CCCCC/C=C\CCCCCCCCCCCCCCCCCC)C(*)=O

Synonyms: cis-delta9-3-hydroxymontanoyl-ACPs

MetaCyc cis-delta9-3-hydroxymontanoyl-ACPs

Formed in:
- NADPH + H+ + a cis-delta9-3-oxo-C28:1-[acp] <=> NADP + a cis-delta9-3-hydroxyC28:1-[acp] (rxn26594, EC 1.1.1.100)
Consumed in:
- a cis-delta9-3-hydroxyC28:1-[acp] <=> H2O + a trans-delta2-cis-delta9-C28:2-[acp] (rxn26602)